Automatic matches of the figure's words to Homo sapiens gene names (unchecked): EGF, MUC4, CEACAM6, EIF5A2, ITGB6, MMP14, ARL4C, EIF4E, ERBB2, BTF3, SP1, E2F1, STC1, GATA6, ZEB1, FOXM1, ZEB2, KLF12, KLF4, SOX9, FOXC2, OVOL2, WT1, S100P, KIF20A, JAK2, STAT3

Caption: Transcription Factors and Signaling Pathways in the Process of EMT. Throughout the process of epithelial-mesenchymal transition (EMT), regulation encompasses a diverse array of transcription factors and signaling pathways. The principal transcription factors encompass the Snail family, Twist family, and the zinc-finger E-box binding (ZEB) transcription factor family. Furthermore, this regulatory process involves the Kruppel-like factor (KLF) family, Forkhead box (Fox) family, SRY-related HMG-box (SOX) family, RUNX family, and GATA family. During EMT, a multitude of extracellular and intracellular proteins activate various intracellular signaling pathways, thereby modulating the expression of these transcription factors and facilitating the progression of EMT
Paper: Research progress of epithelial-mesenchymal transformation-related transcription factors in peritoneal metastases. Lei Wang, et al. J Cancer. 2024;15(16). PMC11375557, F2
Pathway figure: Transcription Factors and Signaling Pathways in the Process of EMT
